Reaction: pyridoxal 5'-phosphate + H2O2 = pyridoxine 5'-phosphate + O2
Mass and charge balanced.
Compounds:
- pyridoxal 5'-phosphate (MNXM161; chebi:597326), C8H8NO6P, charge -2, SMILES CC1=C(O)C(C=O)=C(COP(=O)([O-])[O-])C=N1
- H2O2 (MNXM732620; chebi:16240), H2O2, charge 0, SMILES [H]OO[H]
- pyridoxine 5'-phosphate (MNXM454; chebi:58589), C8H10NO6P, charge -2, SMILES CC1=C(O)C(CO)=C(COP(=O)([O-])[O-])C=N1
- O2 (MNXM735438; chebi:15379), O2, charge 0, SMILES O=O

The same reaction in each source database:
- BiGG: Hydrogen peroxide + Pyridoxal 5'-phosphate = O2 O2 + Pyridoxine 5'-phosphate
- KEGG: Pyridoxine phosphate + Oxygen <=> Hydrogen peroxide + Pyridoxal phosphate
- MetaCyc: dioxygen + pyridoxine 5'-phosphate => hydrogen peroxide + pyridoxal 5'-phosphate
- Rhea: pyridoxine 5'-phosphate + O2 = pyridoxal 5'-phosphate + H2O2
- SABIO-RK: O2 + Pyridoxine phosphate = Pyridoxal phosphate + H2O2
- ModelSEED: O2 + Pyridoxine phosphate = Pyridoxal phosphate + H2O2
- VMH: O2 + Pyridoxine 5-phosphate => Hydrogen peroxide + Pyridoxal 5-phosphate

Names: Pyridoxine 5'-phosphate oxidase; pyridoxine 5'-phosphate:oxygen oxidoreductase; Pyridoxine 5-phosphate:oxygen oxidoreductase; PMP oxidase; PdxH; Pyridoxine 5-phosphate:oxygen oxidoreductase (deaminating); R00278; pyridoxal 5'-phosphate synthase; pyridoxamine 5'-phosphate oxidase; pyridoxamine phosphate oxidase; pyridoxamine-5'-phosphate:oxygen oxidoreductase (deaminating); pyridoxamine-phosphate oxidase; pyridoxaminephosphate oxidase (EC 1.4.3.5: deaminating); pyridoxine (pyridoxamine) 5'-phosphate oxidase; pyridoxine (pyridoxamine)phosphate oxidase; pyridoxine 5'-phosphate oxidase; pyridoxol-5'-phosphate:oxygen oxidoreductase (deaminating) (incorrect); 1.4.3.5 (plastidal); RXNBWI-13.d
EC numbers: 1.4.3.5 (pyridoxal 5'-phosphate synthase)
Source identifiers: BiGG PDX5POi, KEGG R00278, MetaCyc PNPOXI-RXN, Rhea 15149, SABIO-RK 778, ModelSEED rxn00209, ModelSEED rxn38693, VMH PDX5PO
MetaNetX MNXR102438
